MNXR121041: tert-amyl alcohol desaturase

Reaction: but-1-en-3-ol (MNXM167346) + NADP(+) (MNXM5) + 2 H2O (WATER) = H(+) (MNXM1) + butan-2-ol (MNXM731152) + O2 (MNXM735438) + NADPH (MNXM738702)
Mass and charge balanced.
Compounds:
- but-1-en-3-ol (MNXM167346; metacycM:CPD-19062), C4H8O, charge 0, SMILES C=CC(C)O
- NADP(+) (MNXM5; chebi:58349), C21H25N7O17P3, charge -3, SMILES NC(=O)C1=CC=C[N+]([C@@H]2O[C@H](COP(=O)([O-])OP(=O)([O-])OC[C@H]3O[C@@H](N4C=NC5=C4N=CN=C5N)[C@H](OP(=O)([O-])[O-])[C@@H]3O)[C@@H](O)[C@H]2O)=C1
- H2O (WATER; mnx:WATER), H2O, charge 0, SMILES [H]O[H]
- H(+) (MNXM1; mnx:PROTON), H, charge 1, SMILES [H+]
- butan-2-ol (MNXM731152; chebi:35687), C4H10O, charge 0, SMILES CCC(C)O
- O2 (MNXM735438; chebi:15379), O2, charge 0, SMILES O=O
- NADPH (MNXM738702; chebi:57783), C21H26N7O17P3, charge -4, SMILES NC(=O)C1=CN([C@@H]2O[C@H](COP(=O)([O-])OP(=O)([O-])OC[C@H]3O[C@@H](N4C=NC5=C4N=CN=C5N)[C@H](OP(=O)([O-])[O-])[C@@H]3O)[C@@H](O)[C@H]2O)C=CC1
EC numbers: 1.14.19.48 (tert-amyl alcohol desaturase)

The same reaction in each source database:
- MetaCyc RXN-17621: butan-2-ol + dioxygen + NADPH + H+ => but-1-en-3-ol + NADP+ + 2 H2O
- ModelSEED rxn41646: NADPH + O2 + H+ + 1-methyl-1-propanol = 2 H2O + NADP + 1-buten-3-ol
